Reaction: Spike glycoprotein + CH3-pep <-> Receptor-CH3 pep complex (SABIO-RK)

Middle East respiratory syndrome-related coronavirus: enzyme, S (K9N5Q8). Source: Engineering a Novel Antibody-Peptide Bispecific Fusion Protein Against MERS-CoV (PMID 31690009).
  CH3-pep + Spike glycoprotein => Receptor-CH3 pep complex